Reactions recorded in ECMDB (Escherichia coli K-12 MG1655)

(S)-Hydroxyhexanoyl-CoA <=> Water + trans-2-Hexenoyl-CoA (R04749; PMID 21988831)
(1,4-alpha-D-glucosyl)(n) + Inorganic phosphate => (1,4-alpha-D-glucosyl)(n-1) + Alpha-D-glucose 1-phosphate (PMID 22102590)
S-adenosyl-L-methionine + protein L-isoaspartate => S-Adenosylhomocysteine + protein L-isoaspartate alpha-methyl ester (PMID 22102590)
2-lysophosphatidylcholine + Water => Glycerophosphocholine + a carboxylate (PMID 22102590)
Acyl-CoA + Glycerol 3-phosphate => CoA + 1-acyl-sn-glycerol 3-phosphate (PMID 22102590)
3-Oxohexanoyl-CoA + Hydrogen ion + NADH <=> (S)-Hydroxyhexanoyl-CoA + NAD (R04748; PMID 21988831)
Acyl-[acyl-carrier-protein] + Inorganic phosphate => acyl-phosphate + [acyl-carrier-protein] (PMID 22102590)
Acyl-[acyl-carrier-protein] + Glycerol 3-phosphate => [acyl-carrier-protein] + 1-acyl-sn-glycerol 3-phosphate (PMID 22102590)
Niacinamide + Water => Nicotinic acid + Ammonia (R01268; PMID 22102590)
Nicotinamide ribotide + Pyrophosphate => Nicotinic acid + Phosphoribosyl pyrophosphate (R01724; PMID 22102590)
RNA(n+1) + Inorganic phosphate => RNA(n) + a nucleoside diphosphate (PMID 22102590)
Adenosine triphosphate + Water + polyamine(Out) => ADP + Inorganic phosphate + polyamine(In) (PMID 22102590)
Pyruvic acid + Ubiquinone-10 + Water => Acetic acid + Carbon dioxide + Ubiquinol-1 (PMID 22102590)
3-Oxohexadecanoyl-CoA + Hydrogen ion + NADH <=> (S)-3-Hydroxyhexadecanoyl-CoA + NAD (R04737; PMID 21988831)
Myo-inositol hexakisphosphate + Water => 1D-myo-inositol 1,2,3,5,6-pentakisphosphate + Inorganic phosphate (PMID 22102590)
Adenosine triphosphate + (phosphate)(n) => ADP + (phosphate)(n+1) (PMID 22102590)
Adenosine triphosphate + Pyruvic acid + Water => Adenosine monophosphate + Phosphoenolpyruvic acid + Inorganic phosphate (PMID 22102590)
(S)-3-Hydroxyoctadecanoyl-CoA <=> Water + Trans-Octadec-2-enoyl-CoA (PMID 21988831)
(Polyphosphate)(n) + Water => (polyphosphate)(n-1) + Inorganic phosphate (PMID 22102590)
S-adenosyl-L-methionine + glutamine in ribosomal protein L3 => S-Adenosylhomocysteine + N5-methylglutamine in ribosomal protein L3 (PMID 22102590)
S-adenosyl-L-methionine + glutamine in release factor => S-Adenosylhomocysteine + N5-methylglutamine in release factor (PMID 22102590)
L-Glutamic-gamma-semialdehyde + Inorganic phosphate + NADP => L-Glutamic acid 5-phosphate + NADPH (PMID 22102590)
A phosphoprotein + Water => a protein + Inorganic phosphate (PMID 22102590)
3-Oxooctadecanoyl-CoA + Hydrogen ion + NADH <=> (S)-3-Hydroxyoctadecanoyl-CoA + NAD (PMID 21988831)
(2S,3R)-3-hydroxybutane-1,2,3-tricarboxylate => Pyruvic acid + Succinic acid (PMID 22102590)
Propionyl-CoA + Water + Oxalacetic acid => (2R,3S)-2-Hydroxybutane-1,2,3-tricarboxylate + CoA (PMID 22102590)
(2S,3S)-2-hydroxybutane-1,2,3-tricarboxylate => Cis-2-Methylaconitate + Water (PMID 22102590)
Adenosine triphosphate + Propionic acid + CoA => Adenosine monophosphate + Pyrophosphate + Propionyl-CoA (PMID 22102590)
Phosphatidyl-L-serine => phosphatidylethanolamine + Carbon dioxide (PMID 22102590)
ADP + [Pyruvate, water dikinase] => Adenosine monophosphate + [pyruvate, water dikinase] phosphate (PMID 22102590)
[Pyruvate, water dikinase] phosphate + Inorganic phosphate => [pyruvate, water dikinase] + Pyrophosphate (PMID 22102590)
CDP-diacylglycerol + L-Serine => Cytidine monophosphate + (3-sn-phosphatidyl)-L-serine (PMID 22102590)
bis-molybdenum cofactor + Guanosine triphosphate + Hydrogen ion => bis-molybdopterin mono-guanine dinucleotide + Pyrophosphate (PMID 21988831)
Adenosine triphosphate + Water + phosphate(Out) => ADP + Inorganic phosphate + phosphate(In) (PMID 22102590)
Pseudouridine 5'-phosphate + Water => Uracil + D-Ribose-5-phosphate (PMID 22102590)
Adenosine triphosphate + Pseudouridine => ADP + Pseudouridine 5'-phosphate (PMID 22102590)
Acetyl-CoA + Inorganic phosphate => CoA + Acetylphosphate (PMID 22102590)
Guanosine triphosphate + Hydrogen ion + Molybdopterin => Molybdopterin guanine dinucleotide + Pyrophosphate (PMID 21988831)
bis-molybdopterin mono-guanine dinucleotide + Guanosine triphosphate + Hydrogen ion => Bis-molybdopterin guanine dinucleotide + Pyrophosphate (PMID 21988831)
tungsten bispterin cofactor + Guanosine triphosphate + Hydrogen ion => tungsten bispterin cofactor mono-guanine dinucleotide + Pyrophosphate (PMID 21988831)
tungsten bispterin cofactor mono-guanine dinucleotide + Guanosine triphosphate + Hydrogen ion => tungsten bispterin cofactor guanine dinucleotide + Pyrophosphate (PMID 21988831)
5-Phosphoribosylamine + Pyrophosphate + L-Glutamate => L-Glutamine + Phosphoribosyl pyrophosphate + Water (PMID 22102590)
Adenosine triphosphate + 5-Phosphoribosylamine + Glycine => ADP + Inorganic phosphate + 5'-Phospho-ribosylglycinamide (PMID 22102590)
N10-Formyl-THF + 5'-Phospho-ribosylglycinamide => Tetrahydrofolic acid + 5'-phosphoribosyl-N-formylglycinamide (PMID 22102590)
Adenosine triphosphate + 5'-phosphoribosyl-N-formylglycinamide + L-Glutamine + Water => ADP + Inorganic phosphate + 2-(Formamido)-N(1)-(5-phospho-D-ribosyl)acetamidine + L-Glutamate (PMID 22102590)
Adenosine triphosphate + 2-(Formamido)-N(1)-(5-phospho-D-ribosyl)acetamidine => ADP + Inorganic phosphate + 5-Aminoimidazole ribonucleotide (PMID 22102590)
Adenosine triphosphate + 5-Amino-1-(5-phospho-D-ribosyl)imidazole-4-carboxylate + L-Aspartic acid => ADP + Inorganic phosphate + SAICAR (PMID 22102590)
Adenylsuccinic acid => Fumaric acid + Adenosine monophosphate (PMID 22102590)
N10-Formyl-THF + AICAR => Tetrahydrofolic acid + Phosphoribosyl formamidocarboxamide (R04560; PMID 22102590)
Inosinic acid + Water => Phosphoribosyl formamidocarboxamide (PMID 22102590)
Guanosine triphosphate + Inosinic acid + L-Aspartic acid => Guanosine diphosphate + Inorganic phosphate + N(6)-(1,2-dicarboxyethyl)AMP (PMID 22102590)
5-carboxyamino-1-(5-phospho-D-ribosyl)imidazole => 5-Amino-1-(5-phospho-D-ribosyl)imidazole-4-carboxylate (PMID 22102590)
Adenosine triphosphate + 5-Aminoimidazole ribonucleotide + Carbonic acid => ADP + Inorganic phosphate + 5-carboxyamino-1-(5-phospho-D-ribosyl)imidazole (PMID 22102590)
Formic acid + Adenosine triphosphate + 5'-Phospho-ribosylglycinamide => 5'-Phosphoribosyl-N-formylglycineamide + ADP + Pyrophosphate (PMID 22102590)
N10-Formyl-THF + Water => Formic acid + Tetrahydrofolic acid (PMID 22102590)
L-Proline + acceptor => (S)-1-pyrroline-5-carboxylate + reduced acceptor (PMID 22102590)
(S)-1-pyrroline-5-carboxylate + NAD(P)(+) + 2 Water => L-Glutamate + NAD(P)H (PMID 22102590)
Adenosine triphosphate + L-Glutamate + Putrescine => ADP + Inorganic phosphate + gamma-Glutamyl-L-putrescine (PMID 22102590)
gamma-Glutamyl-L-putrescine + Water + Oxygen => Gamma-glutamyl-gamma-aminobutyraldehyde + Ammonia + Hydrogen peroxide (PMID 22102590)
Gamma-glutamyl-gamma-aminobutyraldehyde + NAD + Water => 4-(Glutamylamino) butanoate + NADH (PMID 22102590)